Curated chemical-gene interactions, Comparative Toxicogenomics Database (part 19 of 24)
Organism: Homo sapiens

- [NOG protein co-treated with the compound co-treated with dorsomorphin co-treated with 4-(5-benzo(1,3)dioxol-5-yl-4-pyridin-2-yl-1H-imidazol-2-yl)benzamide] results in decreased expression of TUBGCP3 mRNA (PMID 27188386)
- [NOG protein co-treated with the compound co-treated with dorsomorphin co-treated with 4-(5-benzo(1,3)dioxol-5-yl-4-pyridin-2-yl-1H-imidazol-2-yl)benzamide] results in decreased expression of TUB mRNA (PMID 27188386)
- [NOG protein co-treated with the compound co-treated with dorsomorphin co-treated with 4-(5-benzo(1,3)dioxol-5-yl-4-pyridin-2-yl-1H-imidazol-2-yl)benzamide] results in decreased expression of TVP23A mRNA (PMID 27188386)
- [NOG protein co-treated with the compound co-treated with dorsomorphin co-treated with 4-(5-benzo(1,3)dioxol-5-yl-4-pyridin-2-yl-1H-imidazol-2-yl)benzamide] results in decreased expression of TWIST2 mRNA (PMID 27188386)
- [NOG protein co-treated with the compound co-treated with dorsomorphin co-treated with 4-(5-benzo(1,3)dioxol-5-yl-4-pyridin-2-yl-1H-imidazol-2-yl)benzamide] results in decreased expression of TXNDC16 mRNA (PMID 27188386)
- [NOG protein co-treated with the compound co-treated with dorsomorphin co-treated with 4-(5-benzo(1,3)dioxol-5-yl-4-pyridin-2-yl-1H-imidazol-2-yl)benzamide] results in decreased expression of TXNIP mRNA (PMID 27188386)
- [NOG protein co-treated with the compound co-treated with dorsomorphin co-treated with 4-(5-benzo(1,3)dioxol-5-yl-4-pyridin-2-yl-1H-imidazol-2-yl)benzamide] results in decreased expression of TYSND1 mRNA (PMID 27188386)
- [NOG protein co-treated with the compound co-treated with dorsomorphin co-treated with 4-(5-benzo(1,3)dioxol-5-yl-4-pyridin-2-yl-1H-imidazol-2-yl)benzamide] results in decreased expression of UBE2D3 mRNA (PMID 27188386)
- [NOG protein co-treated with the compound co-treated with dorsomorphin co-treated with 4-(5-benzo(1,3)dioxol-5-yl-4-pyridin-2-yl-1H-imidazol-2-yl)benzamide] results in decreased expression of UBE2I mRNA (PMID 27188386)
- [NOG protein co-treated with the compound co-treated with dorsomorphin co-treated with 4-(5-benzo(1,3)dioxol-5-yl-4-pyridin-2-yl-1H-imidazol-2-yl)benzamide] results in decreased expression of UBE2L6 mRNA (PMID 27188386)
- [NOG protein co-treated with the compound co-treated with dorsomorphin co-treated with 4-(5-benzo(1,3)dioxol-5-yl-4-pyridin-2-yl-1H-imidazol-2-yl)benzamide] results in decreased expression of UBE2QL1 mRNA (PMID 27188386)
- [NOG protein co-treated with the compound co-treated with dorsomorphin co-treated with 4-(5-benzo(1,3)dioxol-5-yl-4-pyridin-2-yl-1H-imidazol-2-yl)benzamide] results in decreased expression of UBE3D mRNA (PMID 27188386)
- [NOG protein co-treated with the compound co-treated with dorsomorphin co-treated with 4-(5-benzo(1,3)dioxol-5-yl-4-pyridin-2-yl-1H-imidazol-2-yl)benzamide] results in decreased expression of UBL7-DT mRNA (PMID 27188386)
- [NOG protein co-treated with the compound co-treated with dorsomorphin co-treated with 4-(5-benzo(1,3)dioxol-5-yl-4-pyridin-2-yl-1H-imidazol-2-yl)benzamide] results in decreased expression of UBN2 mRNA (PMID 27188386)
- [NOG protein co-treated with the compound co-treated with dorsomorphin co-treated with 4-(5-benzo(1,3)dioxol-5-yl-4-pyridin-2-yl-1H-imidazol-2-yl)benzamide] results in decreased expression of UBR5 mRNA (PMID 27188386)
- [NOG protein co-treated with the compound co-treated with dorsomorphin co-treated with 4-(5-benzo(1,3)dioxol-5-yl-4-pyridin-2-yl-1H-imidazol-2-yl)benzamide] results in decreased expression of ULK4 mRNA (PMID 27188386)
- [NOG protein co-treated with the compound co-treated with dorsomorphin co-treated with 4-(5-benzo(1,3)dioxol-5-yl-4-pyridin-2-yl-1H-imidazol-2-yl)benzamide] results in decreased expression of UNC5A mRNA (PMID 27188386)
- [NOG protein co-treated with the compound co-treated with dorsomorphin co-treated with 4-(5-benzo(1,3)dioxol-5-yl-4-pyridin-2-yl-1H-imidazol-2-yl)benzamide] results in decreased expression of UNG mRNA (PMID 27188386)
- [NOG protein co-treated with the compound co-treated with dorsomorphin co-treated with 4-(5-benzo(1,3)dioxol-5-yl-4-pyridin-2-yl-1H-imidazol-2-yl)benzamide] results in decreased expression of UPK1A mRNA (PMID 27188386)
- [NOG protein co-treated with the compound co-treated with dorsomorphin co-treated with 4-(5-benzo(1,3)dioxol-5-yl-4-pyridin-2-yl-1H-imidazol-2-yl)benzamide] results in decreased expression of URI1 mRNA (PMID 27188386)
- [NOG protein co-treated with the compound co-treated with dorsomorphin co-treated with 4-(5-benzo(1,3)dioxol-5-yl-4-pyridin-2-yl-1H-imidazol-2-yl)benzamide] results in decreased expression of USP13 mRNA (PMID 27188386)
- [NOG protein co-treated with the compound co-treated with dorsomorphin co-treated with 4-(5-benzo(1,3)dioxol-5-yl-4-pyridin-2-yl-1H-imidazol-2-yl)benzamide] results in decreased expression of USP2 mRNA (PMID 27188386)
- [NOG protein co-treated with the compound co-treated with dorsomorphin co-treated with 4-(5-benzo(1,3)dioxol-5-yl-4-pyridin-2-yl-1H-imidazol-2-yl)benzamide] results in decreased expression of USP44 mRNA (PMID 27188386)
- [NOG protein co-treated with the compound co-treated with dorsomorphin co-treated with 4-(5-benzo(1,3)dioxol-5-yl-4-pyridin-2-yl-1H-imidazol-2-yl)benzamide] results in decreased expression of USP47 mRNA (PMID 27188386)
- [NOG protein co-treated with the compound co-treated with dorsomorphin co-treated with 4-(5-benzo(1,3)dioxol-5-yl-4-pyridin-2-yl-1H-imidazol-2-yl)benzamide] results in decreased expression of USP49 mRNA (PMID 27188386)
- [NOG protein co-treated with the compound co-treated with dorsomorphin co-treated with 4-(5-benzo(1,3)dioxol-5-yl-4-pyridin-2-yl-1H-imidazol-2-yl)benzamide] results in decreased expression of VAMP1 mRNA (PMID 27188386)
- [NOG protein co-treated with the compound co-treated with dorsomorphin co-treated with 4-(5-benzo(1,3)dioxol-5-yl-4-pyridin-2-yl-1H-imidazol-2-yl)benzamide] results in decreased expression of VASH1 mRNA (PMID 27188386)
- [NOG protein co-treated with the compound co-treated with dorsomorphin co-treated with 4-(5-benzo(1,3)dioxol-5-yl-4-pyridin-2-yl-1H-imidazol-2-yl)benzamide] results in decreased expression of VCAM1 mRNA (PMID 27188386)
- [NOG protein co-treated with the compound co-treated with dorsomorphin co-treated with 4-(5-benzo(1,3)dioxol-5-yl-4-pyridin-2-yl-1H-imidazol-2-yl)benzamide] results in decreased expression of VPS37D mRNA (PMID 27188386)
- [NOG protein co-treated with the compound co-treated with dorsomorphin co-treated with 4-(5-benzo(1,3)dioxol-5-yl-4-pyridin-2-yl-1H-imidazol-2-yl)benzamide] results in decreased expression of VSIG10L mRNA (PMID 27188386)
- [NOG protein co-treated with the compound co-treated with dorsomorphin co-treated with 4-(5-benzo(1,3)dioxol-5-yl-4-pyridin-2-yl-1H-imidazol-2-yl)benzamide] results in decreased expression of VSNL1 mRNA (PMID 27188386)
- [NOG protein co-treated with the compound co-treated with dorsomorphin co-treated with 4-(5-benzo(1,3)dioxol-5-yl-4-pyridin-2-yl-1H-imidazol-2-yl)benzamide] results in decreased expression of VSX1 mRNA (PMID 27188386)
- [NOG protein co-treated with the compound co-treated with dorsomorphin co-treated with 4-(5-benzo(1,3)dioxol-5-yl-4-pyridin-2-yl-1H-imidazol-2-yl)benzamide] results in decreased expression of VTI1A mRNA (PMID 27188386)
- [NOG protein co-treated with the compound co-treated with dorsomorphin co-treated with 4-(5-benzo(1,3)dioxol-5-yl-4-pyridin-2-yl-1H-imidazol-2-yl)benzamide] results in decreased expression of VWDE mRNA (PMID 27188386)
- [NOG protein co-treated with the compound co-treated with dorsomorphin co-treated with 4-(5-benzo(1,3)dioxol-5-yl-4-pyridin-2-yl-1H-imidazol-2-yl)benzamide] results in decreased expression of VWF mRNA (PMID 27188386)
- [NOG protein co-treated with the compound co-treated with dorsomorphin co-treated with 4-(5-benzo(1,3)dioxol-5-yl-4-pyridin-2-yl-1H-imidazol-2-yl)benzamide] results in decreased expression of WASF3 mRNA (PMID 27188386)
- [NOG protein co-treated with the compound co-treated with dorsomorphin co-treated with 4-(5-benzo(1,3)dioxol-5-yl-4-pyridin-2-yl-1H-imidazol-2-yl)benzamide] results in decreased expression of WDFY1 mRNA (PMID 27188386)
- [NOG protein co-treated with the compound co-treated with dorsomorphin co-treated with 4-(5-benzo(1,3)dioxol-5-yl-4-pyridin-2-yl-1H-imidazol-2-yl)benzamide] results in decreased expression of WDFY3-AS2 mRNA (PMID 27188386)
- [NOG protein co-treated with the compound co-treated with dorsomorphin co-treated with 4-(5-benzo(1,3)dioxol-5-yl-4-pyridin-2-yl-1H-imidazol-2-yl)benzamide] results in decreased expression of WDHD1 mRNA (PMID 27188386)
- [NOG protein co-treated with the compound co-treated with dorsomorphin co-treated with 4-(5-benzo(1,3)dioxol-5-yl-4-pyridin-2-yl-1H-imidazol-2-yl)benzamide] results in decreased expression of WDR33 mRNA (PMID 27188386)
- [NOG protein co-treated with the compound co-treated with dorsomorphin co-treated with 4-(5-benzo(1,3)dioxol-5-yl-4-pyridin-2-yl-1H-imidazol-2-yl)benzamide] results in decreased expression of WDR35 mRNA (PMID 27188386)
- [NOG protein co-treated with the compound co-treated with dorsomorphin co-treated with 4-(5-benzo(1,3)dioxol-5-yl-4-pyridin-2-yl-1H-imidazol-2-yl)benzamide] results in decreased expression of WDR54 mRNA (PMID 27188386)
- [NOG protein co-treated with the compound co-treated with dorsomorphin co-treated with 4-(5-benzo(1,3)dioxol-5-yl-4-pyridin-2-yl-1H-imidazol-2-yl)benzamide] results in decreased expression of WDR59 mRNA (PMID 27188386)
- [NOG protein co-treated with the compound co-treated with dorsomorphin co-treated with 4-(5-benzo(1,3)dioxol-5-yl-4-pyridin-2-yl-1H-imidazol-2-yl)benzamide] results in decreased expression of WDR76 mRNA (PMID 27188386)
- [NOG protein co-treated with the compound co-treated with dorsomorphin co-treated with 4-(5-benzo(1,3)dioxol-5-yl-4-pyridin-2-yl-1H-imidazol-2-yl)benzamide] results in decreased expression of WIPF1 mRNA (PMID 27188386)
- [NOG protein co-treated with the compound co-treated with dorsomorphin co-treated with 4-(5-benzo(1,3)dioxol-5-yl-4-pyridin-2-yl-1H-imidazol-2-yl)benzamide] results in decreased expression of WIPF3 mRNA (PMID 27188386)
- [NOG protein co-treated with the compound co-treated with dorsomorphin co-treated with 4-(5-benzo(1,3)dioxol-5-yl-4-pyridin-2-yl-1H-imidazol-2-yl)benzamide] results in decreased expression of WNT5B mRNA (PMID 27188386)
- [NOG protein co-treated with the compound co-treated with dorsomorphin co-treated with 4-(5-benzo(1,3)dioxol-5-yl-4-pyridin-2-yl-1H-imidazol-2-yl)benzamide] results in decreased expression of WSCD1 mRNA (PMID 27188386)
- [NOG protein co-treated with the compound co-treated with dorsomorphin co-treated with 4-(5-benzo(1,3)dioxol-5-yl-4-pyridin-2-yl-1H-imidazol-2-yl)benzamide] results in decreased expression of WSCD2 mRNA (PMID 27188386)
- [NOG protein co-treated with the compound co-treated with dorsomorphin co-treated with 4-(5-benzo(1,3)dioxol-5-yl-4-pyridin-2-yl-1H-imidazol-2-yl)benzamide] results in decreased expression of XK mRNA (PMID 27188386)
- [NOG protein co-treated with the compound co-treated with dorsomorphin co-treated with 4-(5-benzo(1,3)dioxol-5-yl-4-pyridin-2-yl-1H-imidazol-2-yl)benzamide] results in decreased expression of XPNPEP3 mRNA (PMID 27188386)
- [NOG protein co-treated with the compound co-treated with dorsomorphin co-treated with 4-(5-benzo(1,3)dioxol-5-yl-4-pyridin-2-yl-1H-imidazol-2-yl)benzamide] results in decreased expression of XYLT1 mRNA (PMID 27188386)
- [NOG protein co-treated with the compound co-treated with dorsomorphin co-treated with 4-(5-benzo(1,3)dioxol-5-yl-4-pyridin-2-yl-1H-imidazol-2-yl)benzamide] results in decreased expression of YLPM1 mRNA (PMID 27188386)
- [NOG protein co-treated with the compound co-treated with dorsomorphin co-treated with 4-(5-benzo(1,3)dioxol-5-yl-4-pyridin-2-yl-1H-imidazol-2-yl)benzamide] results in decreased expression of YPEL1 mRNA (PMID 27188386)
- [NOG protein co-treated with the compound co-treated with dorsomorphin co-treated with 4-(5-benzo(1,3)dioxol-5-yl-4-pyridin-2-yl-1H-imidazol-2-yl)benzamide] results in decreased expression of YWHAE mRNA (PMID 27188386)
- [NOG protein co-treated with the compound co-treated with dorsomorphin co-treated with 4-(5-benzo(1,3)dioxol-5-yl-4-pyridin-2-yl-1H-imidazol-2-yl)benzamide] results in decreased expression of ZBTB10 mRNA (PMID 27188386)
- [NOG protein co-treated with the compound co-treated with dorsomorphin co-treated with 4-(5-benzo(1,3)dioxol-5-yl-4-pyridin-2-yl-1H-imidazol-2-yl)benzamide] results in decreased expression of ZBTB16 mRNA (PMID 27188386)
- [NOG protein co-treated with the compound co-treated with dorsomorphin co-treated with 4-(5-benzo(1,3)dioxol-5-yl-4-pyridin-2-yl-1H-imidazol-2-yl)benzamide] results in decreased expression of ZBTB24 mRNA (PMID 27188386)
- [NOG protein co-treated with the compound co-treated with dorsomorphin co-treated with 4-(5-benzo(1,3)dioxol-5-yl-4-pyridin-2-yl-1H-imidazol-2-yl)benzamide] results in decreased expression of ZBTB3 mRNA (PMID 27188386)
- [NOG protein co-treated with the compound co-treated with dorsomorphin co-treated with 4-(5-benzo(1,3)dioxol-5-yl-4-pyridin-2-yl-1H-imidazol-2-yl)benzamide] results in decreased expression of ZBTB6 mRNA (PMID 27188386)
- [NOG protein co-treated with the compound co-treated with dorsomorphin co-treated with 4-(5-benzo(1,3)dioxol-5-yl-4-pyridin-2-yl-1H-imidazol-2-yl)benzamide] results in decreased expression of ZBTB8B mRNA (PMID 27188386)
- [NOG protein co-treated with the compound co-treated with dorsomorphin co-treated with 4-(5-benzo(1,3)dioxol-5-yl-4-pyridin-2-yl-1H-imidazol-2-yl)benzamide] results in decreased expression of ZC3H10 mRNA (PMID 27188386)
- [NOG protein co-treated with the compound co-treated with dorsomorphin co-treated with 4-(5-benzo(1,3)dioxol-5-yl-4-pyridin-2-yl-1H-imidazol-2-yl)benzamide] results in decreased expression of ZC3H13 mRNA (PMID 27188386)
- [NOG protein co-treated with the compound co-treated with dorsomorphin co-treated with 4-(5-benzo(1,3)dioxol-5-yl-4-pyridin-2-yl-1H-imidazol-2-yl)benzamide] results in decreased expression of ZC3H6 mRNA (PMID 27188386)
- [NOG protein co-treated with the compound co-treated with dorsomorphin co-treated with 4-(5-benzo(1,3)dioxol-5-yl-4-pyridin-2-yl-1H-imidazol-2-yl)benzamide] results in decreased expression of ZCCHC18 mRNA (PMID 27188386)
- [NOG protein co-treated with the compound co-treated with dorsomorphin co-treated with 4-(5-benzo(1,3)dioxol-5-yl-4-pyridin-2-yl-1H-imidazol-2-yl)benzamide] results in decreased expression of ZDBF2 mRNA (PMID 27188386)
- [NOG protein co-treated with the compound co-treated with dorsomorphin co-treated with 4-(5-benzo(1,3)dioxol-5-yl-4-pyridin-2-yl-1H-imidazol-2-yl)benzamide] results in decreased expression of ZEB1-AS1 mRNA (PMID 27188386)
- [NOG protein co-treated with the compound co-treated with dorsomorphin co-treated with 4-(5-benzo(1,3)dioxol-5-yl-4-pyridin-2-yl-1H-imidazol-2-yl)benzamide] results in decreased expression of ZEB1 mRNA (PMID 27188386)
- [NOG protein co-treated with the compound co-treated with dorsomorphin co-treated with 4-(5-benzo(1,3)dioxol-5-yl-4-pyridin-2-yl-1H-imidazol-2-yl)benzamide] results in decreased expression of ZEB2 mRNA (PMID 27188386)
- [NOG protein co-treated with the compound co-treated with dorsomorphin co-treated with 4-(5-benzo(1,3)dioxol-5-yl-4-pyridin-2-yl-1H-imidazol-2-yl)benzamide] results in decreased expression of ZFP14 mRNA (PMID 27188386)
- [NOG protein co-treated with the compound co-treated with dorsomorphin co-treated with 4-(5-benzo(1,3)dioxol-5-yl-4-pyridin-2-yl-1H-imidazol-2-yl)benzamide] results in decreased expression of ZFP1 mRNA (PMID 27188386)
- [NOG protein co-treated with the compound co-treated with dorsomorphin co-treated with 4-(5-benzo(1,3)dioxol-5-yl-4-pyridin-2-yl-1H-imidazol-2-yl)benzamide] results in decreased expression of ZFP28 mRNA (PMID 27188386)
- [NOG protein co-treated with the compound co-treated with dorsomorphin co-treated with 4-(5-benzo(1,3)dioxol-5-yl-4-pyridin-2-yl-1H-imidazol-2-yl)benzamide] results in decreased expression of ZFP2 mRNA (PMID 27188386)
- [NOG protein co-treated with the compound co-treated with dorsomorphin co-treated with 4-(5-benzo(1,3)dioxol-5-yl-4-pyridin-2-yl-1H-imidazol-2-yl)benzamide] results in decreased expression of ZFP30 mRNA (PMID 27188386)
- [NOG protein co-treated with the compound co-treated with dorsomorphin co-treated with 4-(5-benzo(1,3)dioxol-5-yl-4-pyridin-2-yl-1H-imidazol-2-yl)benzamide] results in decreased expression of ZFP37 mRNA (PMID 27188386)
- [NOG protein co-treated with the compound co-treated with dorsomorphin co-treated with 4-(5-benzo(1,3)dioxol-5-yl-4-pyridin-2-yl-1H-imidazol-2-yl)benzamide] results in decreased expression of ZFP69B mRNA (PMID 27188386)
- [NOG protein co-treated with the compound co-treated with dorsomorphin co-treated with 4-(5-benzo(1,3)dioxol-5-yl-4-pyridin-2-yl-1H-imidazol-2-yl)benzamide] results in decreased expression of ZFP82 mRNA (PMID 27188386)
- [NOG protein co-treated with the compound co-treated with dorsomorphin co-treated with 4-(5-benzo(1,3)dioxol-5-yl-4-pyridin-2-yl-1H-imidazol-2-yl)benzamide] results in decreased expression of ZFP90 mRNA (PMID 27188386)
- [NOG protein co-treated with the compound co-treated with dorsomorphin co-treated with 4-(5-benzo(1,3)dioxol-5-yl-4-pyridin-2-yl-1H-imidazol-2-yl)benzamide] results in decreased expression of ZFR2 mRNA (PMID 27188386)
- [NOG protein co-treated with the compound co-treated with dorsomorphin co-treated with 4-(5-benzo(1,3)dioxol-5-yl-4-pyridin-2-yl-1H-imidazol-2-yl)benzamide] results in decreased expression of ZGRF1 mRNA (PMID 27188386)
- [NOG protein co-treated with the compound co-treated with dorsomorphin co-treated with 4-(5-benzo(1,3)dioxol-5-yl-4-pyridin-2-yl-1H-imidazol-2-yl)benzamide] results in decreased expression of ZIC2 mRNA (PMID 27188386)
- [NOG protein co-treated with the compound co-treated with dorsomorphin co-treated with 4-(5-benzo(1,3)dioxol-5-yl-4-pyridin-2-yl-1H-imidazol-2-yl)benzamide] results in decreased expression of ZIC5 mRNA (PMID 27188386)
- [NOG protein co-treated with the compound co-treated with dorsomorphin co-treated with 4-(5-benzo(1,3)dioxol-5-yl-4-pyridin-2-yl-1H-imidazol-2-yl)benzamide] results in decreased expression of ZIK1 mRNA (PMID 27188386)
- [NOG protein co-treated with the compound co-treated with dorsomorphin co-treated with 4-(5-benzo(1,3)dioxol-5-yl-4-pyridin-2-yl-1H-imidazol-2-yl)benzamide] results in decreased expression of ZMYM2 mRNA (PMID 27188386)
- [NOG protein co-treated with the compound co-treated with dorsomorphin co-treated with 4-(5-benzo(1,3)dioxol-5-yl-4-pyridin-2-yl-1H-imidazol-2-yl)benzamide] results in decreased expression of ZNF101 mRNA (PMID 27188386)
- [NOG protein co-treated with the compound co-treated with dorsomorphin co-treated with 4-(5-benzo(1,3)dioxol-5-yl-4-pyridin-2-yl-1H-imidazol-2-yl)benzamide] results in decreased expression of ZNF10 mRNA (PMID 27188386)
- [NOG protein co-treated with the compound co-treated with dorsomorphin co-treated with 4-(5-benzo(1,3)dioxol-5-yl-4-pyridin-2-yl-1H-imidazol-2-yl)benzamide] results in decreased expression of ZNF141 mRNA (PMID 27188386)
- [NOG protein co-treated with the compound co-treated with dorsomorphin co-treated with 4-(5-benzo(1,3)dioxol-5-yl-4-pyridin-2-yl-1H-imidazol-2-yl)benzamide] results in decreased expression of ZNF146 mRNA (PMID 27188386)
- [NOG protein co-treated with the compound co-treated with dorsomorphin co-treated with 4-(5-benzo(1,3)dioxol-5-yl-4-pyridin-2-yl-1H-imidazol-2-yl)benzamide] results in decreased expression of ZNF148 mRNA (PMID 27188386)
- [NOG protein co-treated with the compound co-treated with dorsomorphin co-treated with 4-(5-benzo(1,3)dioxol-5-yl-4-pyridin-2-yl-1H-imidazol-2-yl)benzamide] results in decreased expression of ZNF160 mRNA (PMID 27188386)
- [NOG protein co-treated with the compound co-treated with dorsomorphin co-treated with 4-(5-benzo(1,3)dioxol-5-yl-4-pyridin-2-yl-1H-imidazol-2-yl)benzamide] results in decreased expression of ZNF177 mRNA (PMID 27188386)
- [NOG protein co-treated with the compound co-treated with dorsomorphin co-treated with 4-(5-benzo(1,3)dioxol-5-yl-4-pyridin-2-yl-1H-imidazol-2-yl)benzamide] results in decreased expression of ZNF18 mRNA (PMID 27188386)
- [NOG protein co-treated with the compound co-treated with dorsomorphin co-treated with 4-(5-benzo(1,3)dioxol-5-yl-4-pyridin-2-yl-1H-imidazol-2-yl)benzamide] results in decreased expression of ZNF207 mRNA (PMID 27188386)
- [NOG protein co-treated with the compound co-treated with dorsomorphin co-treated with 4-(5-benzo(1,3)dioxol-5-yl-4-pyridin-2-yl-1H-imidazol-2-yl)benzamide] results in decreased expression of ZNF214 mRNA (PMID 27188386)
- [NOG protein co-treated with the compound co-treated with dorsomorphin co-treated with 4-(5-benzo(1,3)dioxol-5-yl-4-pyridin-2-yl-1H-imidazol-2-yl)benzamide] results in decreased expression of ZNF217 mRNA (PMID 27188386)
- [NOG protein co-treated with the compound co-treated with dorsomorphin co-treated with 4-(5-benzo(1,3)dioxol-5-yl-4-pyridin-2-yl-1H-imidazol-2-yl)benzamide] results in decreased expression of ZNF223 mRNA (PMID 27188386)
- [NOG protein co-treated with the compound co-treated with dorsomorphin co-treated with 4-(5-benzo(1,3)dioxol-5-yl-4-pyridin-2-yl-1H-imidazol-2-yl)benzamide] results in decreased expression of ZNF224 mRNA (PMID 27188386)
- [NOG protein co-treated with the compound co-treated with dorsomorphin co-treated with 4-(5-benzo(1,3)dioxol-5-yl-4-pyridin-2-yl-1H-imidazol-2-yl)benzamide] results in decreased expression of ZNF236 mRNA (PMID 27188386)
- [NOG protein co-treated with the compound co-treated with dorsomorphin co-treated with 4-(5-benzo(1,3)dioxol-5-yl-4-pyridin-2-yl-1H-imidazol-2-yl)benzamide] results in decreased expression of ZNF253 mRNA (PMID 27188386)
- [NOG protein co-treated with the compound co-treated with dorsomorphin co-treated with 4-(5-benzo(1,3)dioxol-5-yl-4-pyridin-2-yl-1H-imidazol-2-yl)benzamide] results in decreased expression of ZNF256 mRNA (PMID 27188386)
- [NOG protein co-treated with the compound co-treated with dorsomorphin co-treated with 4-(5-benzo(1,3)dioxol-5-yl-4-pyridin-2-yl-1H-imidazol-2-yl)benzamide] results in decreased expression of ZNF280A mRNA (PMID 27188386)
- [NOG protein co-treated with the compound co-treated with dorsomorphin co-treated with 4-(5-benzo(1,3)dioxol-5-yl-4-pyridin-2-yl-1H-imidazol-2-yl)benzamide] results in decreased expression of ZNF280B mRNA (PMID 27188386)
- [NOG protein co-treated with the compound co-treated with dorsomorphin co-treated with 4-(5-benzo(1,3)dioxol-5-yl-4-pyridin-2-yl-1H-imidazol-2-yl)benzamide] results in decreased expression of ZNF280C mRNA (PMID 27188386)
- [NOG protein co-treated with the compound co-treated with dorsomorphin co-treated with 4-(5-benzo(1,3)dioxol-5-yl-4-pyridin-2-yl-1H-imidazol-2-yl)benzamide] results in decreased expression of ZNF287 mRNA (PMID 27188386)
- [NOG protein co-treated with the compound co-treated with dorsomorphin co-treated with 4-(5-benzo(1,3)dioxol-5-yl-4-pyridin-2-yl-1H-imidazol-2-yl)benzamide] results in decreased expression of ZNF37BP mRNA (PMID 27188386)
- [NOG protein co-treated with the compound co-treated with dorsomorphin co-treated with 4-(5-benzo(1,3)dioxol-5-yl-4-pyridin-2-yl-1H-imidazol-2-yl)benzamide] results in decreased expression of ZNF382 mRNA (PMID 27188386)
- [NOG protein co-treated with the compound co-treated with dorsomorphin co-treated with 4-(5-benzo(1,3)dioxol-5-yl-4-pyridin-2-yl-1H-imidazol-2-yl)benzamide] results in decreased expression of ZNF385B mRNA (PMID 27188386)
- [NOG protein co-treated with the compound co-treated with dorsomorphin co-treated with 4-(5-benzo(1,3)dioxol-5-yl-4-pyridin-2-yl-1H-imidazol-2-yl)benzamide] results in decreased expression of ZNF385C mRNA (PMID 27188386)
- [NOG protein co-treated with the compound co-treated with dorsomorphin co-treated with 4-(5-benzo(1,3)dioxol-5-yl-4-pyridin-2-yl-1H-imidazol-2-yl)benzamide] results in decreased expression of ZNF385D mRNA (PMID 27188386)
- [NOG protein co-treated with the compound co-treated with dorsomorphin co-treated with 4-(5-benzo(1,3)dioxol-5-yl-4-pyridin-2-yl-1H-imidazol-2-yl)benzamide] results in decreased expression of ZNF391 mRNA (PMID 27188386)
- [NOG protein co-treated with the compound co-treated with dorsomorphin co-treated with 4-(5-benzo(1,3)dioxol-5-yl-4-pyridin-2-yl-1H-imidazol-2-yl)benzamide] results in decreased expression of ZNF395 mRNA (PMID 27188386)
- [NOG protein co-treated with the compound co-treated with dorsomorphin co-treated with 4-(5-benzo(1,3)dioxol-5-yl-4-pyridin-2-yl-1H-imidazol-2-yl)benzamide] results in decreased expression of ZNF397 mRNA (PMID 27188386)
- [NOG protein co-treated with the compound co-treated with dorsomorphin co-treated with 4-(5-benzo(1,3)dioxol-5-yl-4-pyridin-2-yl-1H-imidazol-2-yl)benzamide] results in decreased expression of ZNF416 mRNA (PMID 27188386)
- [NOG protein co-treated with the compound co-treated with dorsomorphin co-treated with 4-(5-benzo(1,3)dioxol-5-yl-4-pyridin-2-yl-1H-imidazol-2-yl)benzamide] results in decreased expression of ZNF436-AS1 mRNA (PMID 27188386)
- [NOG protein co-treated with the compound co-treated with dorsomorphin co-treated with 4-(5-benzo(1,3)dioxol-5-yl-4-pyridin-2-yl-1H-imidazol-2-yl)benzamide] results in decreased expression of ZNF439 mRNA (PMID 27188386)
- [NOG protein co-treated with the compound co-treated with dorsomorphin co-treated with 4-(5-benzo(1,3)dioxol-5-yl-4-pyridin-2-yl-1H-imidazol-2-yl)benzamide] results in decreased expression of ZNF44 mRNA (PMID 27188386)
- [NOG protein co-treated with the compound co-treated with dorsomorphin co-treated with 4-(5-benzo(1,3)dioxol-5-yl-4-pyridin-2-yl-1H-imidazol-2-yl)benzamide] results in decreased expression of ZNF483 mRNA (PMID 27188386)
- [NOG protein co-treated with the compound co-treated with dorsomorphin co-treated with 4-(5-benzo(1,3)dioxol-5-yl-4-pyridin-2-yl-1H-imidazol-2-yl)benzamide] results in decreased expression of ZNF493 mRNA (PMID 27188386)
- [NOG protein co-treated with the compound co-treated with dorsomorphin co-treated with 4-(5-benzo(1,3)dioxol-5-yl-4-pyridin-2-yl-1H-imidazol-2-yl)benzamide] results in decreased expression of ZNF501 mRNA (PMID 27188386)
- [NOG protein co-treated with the compound co-treated with dorsomorphin co-treated with 4-(5-benzo(1,3)dioxol-5-yl-4-pyridin-2-yl-1H-imidazol-2-yl)benzamide] results in decreased expression of ZNF503-AS2 mRNA (PMID 27188386)
- [NOG protein co-treated with the compound co-treated with dorsomorphin co-treated with 4-(5-benzo(1,3)dioxol-5-yl-4-pyridin-2-yl-1H-imidazol-2-yl)benzamide] results in decreased expression of ZNF503 mRNA (PMID 27188386)
- [NOG protein co-treated with the compound co-treated with dorsomorphin co-treated with 4-(5-benzo(1,3)dioxol-5-yl-4-pyridin-2-yl-1H-imidazol-2-yl)benzamide] results in decreased expression of ZNF510 mRNA (PMID 27188386)
- [NOG protein co-treated with the compound co-treated with dorsomorphin co-treated with 4-(5-benzo(1,3)dioxol-5-yl-4-pyridin-2-yl-1H-imidazol-2-yl)benzamide] results in decreased expression of ZNF514 mRNA (PMID 27188386)
- [NOG protein co-treated with the compound co-treated with dorsomorphin co-treated with 4-(5-benzo(1,3)dioxol-5-yl-4-pyridin-2-yl-1H-imidazol-2-yl)benzamide] results in decreased expression of ZNF518A mRNA (PMID 27188386)
- [NOG protein co-treated with the compound co-treated with dorsomorphin co-treated with 4-(5-benzo(1,3)dioxol-5-yl-4-pyridin-2-yl-1H-imidazol-2-yl)benzamide] results in decreased expression of ZNF518B mRNA (PMID 27188386)
- [NOG protein co-treated with the compound co-treated with dorsomorphin co-treated with 4-(5-benzo(1,3)dioxol-5-yl-4-pyridin-2-yl-1H-imidazol-2-yl)benzamide] results in decreased expression of ZNF519 mRNA (PMID 27188386)
- [NOG protein co-treated with the compound co-treated with dorsomorphin co-treated with 4-(5-benzo(1,3)dioxol-5-yl-4-pyridin-2-yl-1H-imidazol-2-yl)benzamide] results in decreased expression of ZNF521 mRNA (PMID 27188386)
- [NOG protein co-treated with the compound co-treated with dorsomorphin co-treated with 4-(5-benzo(1,3)dioxol-5-yl-4-pyridin-2-yl-1H-imidazol-2-yl)benzamide] results in decreased expression of ZNF529 mRNA (PMID 27188386)
- [NOG protein co-treated with the compound co-treated with dorsomorphin co-treated with 4-(5-benzo(1,3)dioxol-5-yl-4-pyridin-2-yl-1H-imidazol-2-yl)benzamide] results in decreased expression of ZNF551 mRNA (PMID 27188386)
- [NOG protein co-treated with the compound co-treated with dorsomorphin co-treated with 4-(5-benzo(1,3)dioxol-5-yl-4-pyridin-2-yl-1H-imidazol-2-yl)benzamide] results in decreased expression of ZNF555 mRNA (PMID 27188386)
- [NOG protein co-treated with the compound co-treated with dorsomorphin co-treated with 4-(5-benzo(1,3)dioxol-5-yl-4-pyridin-2-yl-1H-imidazol-2-yl)benzamide] results in decreased expression of ZNF569 mRNA (PMID 27188386)

Compound: Phenylmercuric Acetate (MeSH D010662)
